EC 4.2.3.208: verrucosan-2beta-ol synthase

Class: Lyases (EC 4.-.-.-) > Carbon-oxygen lyases (EC 4.2.-.-) > Acting on phosphates (EC 4.2.3.-)
Reaction catalysed:
- (2E,6E,10E)-geranylgeranyl diphosphate + H2O = verrucosan-2beta-ol + diphosphate
Rhea reactions: (2E,6E,10E)-geranylgeranyl diphosphate + H2O = verrucosan-2beta-ol + diphosphate (RHEA:75155)
Comments:
- Requires Mg(2+). Characterized from the bacterium Chloroflexus aurantiacus.
Cofactors recorded on its proteins: Mg(2+) (2)
Pathways recorded on its proteins:
- Secondary metabolite biosynthesis; terpenoid biosynthesis (2)

Swiss-Prot proteins (2 in 2 organisms):
- Chloroflexus aurantiacus (strain ATCC 29364 / DSM 637 / Y-400-fl): chlTC2 (P0DYA4)
- Chloroflexus islandicus: chlTC5 (A0A178MLU0)
